Type: peptide

Targets:
1. NPFF1 receptor [NPFFR1] (agonist, full agonist; pKi 7.3; human; PMID 12242085, 12421602)
2. NPFF2 receptor [NPFFR2] (agonist, full agonist; pKi 9.6; human; PMID 12242085)

Ligand: EFWSLAAPQRF-NH2